Testosterone biosynthesis in Mus musculus (Mouse)

Class: Hormone biosynthesis

Member: 17-beta-hydroxysteroid dehydrogenase type 3, gene Hsd17b3, UniProt P70385, EC 1.1.1.62, 1.1.1.64
  a 17-oxo steroid + NADPH + H(+) => a 17beta-hydroxy steroid + NADP(+) [RHEA:69284] PMID:32190925, PMID:32557858
  androst-4-ene-3,17-dione + NADPH + H(+) => testosterone + NADP(+) [RHEA:14981] PMID:32190925, PMID:32557858
  estrone + NADPH + H(+) => 17beta-estradiol + NADP(+) [RHEA:24616]
  3beta-hydroxyandrost-5-en-17-one + NADPH + H(+) => androst-5-en-3beta,17beta-diol + NADP(+) [RHEA:46628]
  5alpha-androstan-3,17-dione + NADPH + H(+) => 17beta-hydroxy-5alpha-androstan-3-one + NADP(+) [RHEA:42120]
  androsterone + NADPH + H(+) => 5alpha-androstane-3alpha,17beta-diol + NADP(+) [RHEA:42156]
  3beta-hydroxy-5alpha-androstan-17-one + NADPH + H(+) => 5alpha-androstane-3beta,17beta-diol + NADP(+) [RHEA:53480]
  androst-4-ene-3,11,17-trione + NADPH + H(+) => 17beta-hydroxyandrost-4-ene-3,11-dione + NADP(+) [RHEA:53484]
  11beta-hydroxyandrost-4-ene-3,17-dione + NADPH + H(+) => 11beta,17beta-dihydroxyandrost-4-ene-3-one + NADP(+) [RHEA:53488]
  Location: Endoplasmic reticulum
  Evidence for the pathway: experimental (PMID:32190925, PMID:32557858)
